Causal activity model. Organism: Danio rerio.

1. activity of adcy5 [mutant phenotype: PMID 36430661]
   is causally upstream of or within melanosome localization [mutant phenotype: PMID 36430661]

2. activity of adcy3a [genetic interaction: PMID 36430661]
   is causally upstream of or within melanosome localization [genetic interaction: PMID 36430661]
Other statements:
- adcy5
- melanosome localization
- molecular_function

Gene products: adcy3a, adcy5

Model: Melanosome localization enabled by adcy3a and adcy5 Drer